aspirin triggered resolvin E biosynthesis

Source: MetaCyc pathway diagram

Identifier: PWY66-394

Processes:
1. H2O + a [glycerolipid]-(5Z,8Z,11Z,14Z,17Z)-icosapentaenoate => H+ + (5Z,8Z,11Z,14Z,17Z)-icosapentaenoate + a glycerolipid
2. O2 + (5Z,8Z,11Z,14Z,17Z)-icosapentaenoate + A(H2) => A + H2O + 18R-hydroxy-icosapentaenoate
   catalysed by: COX-2 [membrane]
3. O2 + 18R-hydroxy-icosapentaenoate => 5S hydro(peroxy),18R-hydroxy-icosapentaenoate
   catalysed by: 5-LO
4. 5S hydro(peroxy),18R-hydroxy-icosapentaenoate + A(H2) => A + resolvin E2 + H2O
5. 5S hydro(peroxy),18R-hydroxy-icosapentaenoate + 2 A(H2) + O2 => 2 A + 2 H2O + resolvin E1
